A KEGG ortholog group

[Functional classification]
- KEGG Orthology (KO) > Brite Hierarchies > Protein families: genetic information processing > Transcription factors
- Transcription factors > Eukaryotic type > Basic leucine zipper (bZIP) > AP-1(-like) components, NF-E2

This ortholog is nuclear factor erythroid 2-related factor 1/3.
KEGG ortholog K09040
Symbol: NFE2L1_3

[Genes in model organisms]
- Homo sapiens (human): NFE2L1, NFE2L3
- Mus musculus (house mouse): Nfe2l1, Nfe2l3
- Rattus norvegicus (rat): Nfe2l3, Nfe2l1
- Danio rerio (zebrafish): nfe2l1b
